# Eci2 (Enoyl-CoA delta isomerase 2, Q5XIC0), Rattus norvegicus

Lipid metabolism enzyme curated in SwissLipids (SLP:000001588). Curated reactions: 3.

- (3Z)-tetradecenoyl-CoA => (2E)-tetradecenoyl-CoA [RHEA:29849]
- (3E)-tetradecenoyl-CoA => (2E)-tetradecenoyl-CoA [RHEA:47477]
- (3E)-octenoyl-CoA => (2E)-octenoyl-CoA [RHEA:49853]